RHEA:51676: [protein]-disulfide + hydrogen sulfide + 2 A + 3 H2O = [protein]-dithiol + sulfite + 2 AH2 + H(+)

Left side:
- [protein]-disulfide: GENERIC:10593; reactive part L-cystine residue (CHEBI:50058)
- hydrogen sulfide [hydrosulfide]: CHEBI:29919; formula HS, charge -1; SMILES [SH-]
- 2 x A [hydrogen acceptor]: CHEBI:13193; formula R, charge 0; SMILES *
- 3 x H2O [water]: CHEBI:15377; formula H2O, charge 0; SMILES O
Right side:
- [protein]-dithiol: GENERIC:10594; reactive part L-cysteine residue (CHEBI:29950, position C1); reactive part L-cysteine residue (CHEBI:29950, position C2)
- sulfite: CHEBI:17359; formula O3S, charge -2; SMILES O=S([O-])[O-]
- H(+) [hydron]: CHEBI:15378; formula H, charge 1; SMILES [H+]
- 2 x AH2 [hydrogen donor]: CHEBI:17499; formula H2R, charge 0; SMILES [H]*[H]
Reaction SMILES (left to right): *N[C@@H](CSSC[C@H](N*)C(*)=O)C(*)=O.[H][S-].*.*.[H]O[H].[H]O[H].[H]O[H]>>*N[C@@H](CS)C(*)=O.*N[C@@H](CS)C(*)=O.O=S([O-])[O-].[H]*[H].[H]*[H].[H+]
Status: approved, chemically balanced.
General form of 1 reaction(s):
- [DsrC protein]-disulfide + hydrogen sulfide + 2 A + 3 H2O = [DsrC protein]-dithiol + sulfite + 2 AH2 + H(+) (RHEA:47008)

Enzymes curated in Swiss-Prot (2 proteins, 2 organisms):
- Shewanella oneidensis (strain ATCC 700550 / JCM 31522 / CIP 106686 / LMG 19005 / NCIMB 14063 / MR-1): sirA, Dissimilatory sulfite reductase SirA (Q8EJI6; experimental; PMID:21199252)
- Wolinella succinogenes (strain ATCC 29543 / DSM 1740 / CCUG 13145 / JCM 31913 / LMG 7466 / NCTC 11488 / FDC 602W) (Vibrio succinogenes): mccA, Dissimilatory sulfite reductase MccA (Q7MSJ8; experimental; PMID:22040142, PMID:25642962)

Literature: PMID:21199252, PMID:25642962, PMID:22040142
